Type: synthetic organic, approved drug

Targets:
Janus kinase 1 [JAK1] (inhibitor, inhibition, selective; pIC50 7.5; human; PMID 29298069)
Janus kinase 2 [JAK2] (inhibitor, inhibition; pIC50 6.1; human; PMID 29298069)

Ligand: abrocitinib